levansucrase (EC 2.4.1.10): catalytic mechanism

Member of the glycosyl hydrolase 68 family. Catalyses the polymerisation of fructan via the direct incorporation of a (2,6)-linked furan from sucrose.
Reference protein: Levansucrase, sacB (P05655) of Bacillus subtilis (strain 168)
Reaction: [(2->6)-beta-D-fructofuranosyl-]n alpha-D-glucopyranoside (CHEBI:134464) + sucrose (CHEBI:17992) => D-glucopyranose (CHEBI:4167) + 6-kestotriose (CHEBI:64833)

Catalytic residues:
- Ser164 (Ser164 in PDB 1oyg chain A, CATH 2.115.10.20): steric locator
- Asp86 (Asp86 in PDB 1oyg chain A, CATH 2.115.10.20): covalent catalysis
- Asp247 (Asp247 in PDB 1oyg chain A, CATH 2.115.10.20): electrostatic stabiliser
- Glu342 (Glu342 in PDB 1oyg chain A, CATH 2.115.10.20): proton shuttle (general acid/base)

Mechanism proposal 1 (rating 3 of 3): The canonical reaction mechanism of retaining glycosidases implies that Asp86 and Glu342 need to be in different protonation states upon substrate binding in the double displacement reaction mechanism of fructosyl transfer. The optimum of levansucrase enzymatic activity is at pH 6.0. During the first reaction step of the double displacement mechanism, nucleophilic Asp86 forms a covalent intermediate with the fructofuranosyl, while Glu342 protonates the glucosyl leaving group. In the second reaction step of the double displacement mechanism, the acceptor substrate binds and, through nucleophilic attack of the terminal 6'-hydroxyl (assuming a polymer with β (2 → 6) linkage) on the anomeric carbon, the enzyme-bound fructosyl is added to the acceptor.
Step 1. 
References: Structural framework of fructosyl transfer in Bacillus subtilis levansucrase (PMID:14517548); Selected mutations in Bacillus subtilis levansucrase semi-conserved regions affecting its biochemical properties. (PMID:18596022); Donor substrate recognition in the raffinose-bound E342A mutant of fructosyltransferase Bacillus subtilis levansucrase. (PMID:18366639); Synthesis of sucrose analogues and the mechanism of action of Bacillus subtilis fructosyltransferase (levansucrase). (PMID:16870166); Size product modulation by enzyme concentration reveals two distinct levan elongation mechanisms in Bacillus subtilis levansucrase. (PMID:26646447)
